Regulator: VAV1
Type: protein
Organism: Homo sapiens
Identifier: P15498
Protein name: Proto-oncogene vav

Targets:
VAV1 up-regulates ERK1/2 (protein family) (indirect). PMID 9013873
VAV1 up-regulates MAPK1 (indirect). PMID 9013873
VAV1 up-regulates PRKCQ (indirect). PMID 10725744
VAV1 up-regulates CBL by binding. PMID 9200440
VAV1 up-regulates GRAP by binding. PMID 7809090
VAV1 up-regulates GRB2 by binding. PMID 9209406
VAV1 up-regulates SYK by binding. PMID 11331248
VAV1 up-regulates the activity of ZAP70 by binding. PMID 9151714
VAV1 up-regulates the activity of RAC1 as a guanine nucleotide exchange factor. PMID 23525006, PMID 32203420
VAV1 up-regulates the activity of RHOA as a guanine nucleotide exchange factor. PMID 32203420